dehydrophos biosynthesis (MetaCyc pathway; reactions matched in BKMS-react)

1. phosphoenolpyruvate = 3-phosphonopyruvate
   enzyme: phosphoenolpyruvate mutase (EC 5.4.2.9)
   note: natural substrates
   ids: KEGG R00661; MetaCyc PHOSPHOENOLPYRUVATE-MUTASE-RXN; BRENDA BR48374
2. 2-hydroxyethylphosphonate + NAD+ = phosphonoacetaldehyde + NADH + H+
   enzyme: phosphonoacetaldehyde reductase (NADH) (EC 1.1.1.309)
   note: natural substrates
   ids: MetaCyc RXN-9009; BRENDA BR49249
3. 2-hydroxyethylphosphonate + 2-oxoglutarate + dioxygen = 1,2-dihydroxyethylphosphonate + succinate + CO2
   enzyme:  (EC 1.14.11)
   note: natural substrates
   ids: MetaCyc RXN-12008
4. 1-amino-2-phosphorylethylphosphonate + 2-oxoglutarate = 1-oxo-2-phosphorylethylphosphonate + L-glutamate
   enzyme:  (EC 2.6.1)
   note: natural substrates
   ids: MetaCyc RXN-12010
5. (1S)-1-[(2S)-2-amino-4-methylpentanamido]ethyl(methoxy)phosphinate + 2-oxoglutarate + dioxygen = 1-[(2S)-2-amino-4-methylpentanamido]ethenyl(methoxy)phosphinate + succinate + CO2 + H2O
   enzyme:  (EC 1.14.19)
   note: natural substrates
   ids: MetaCyc RXN-21178
6. 1-amino-2-phosphorylethylphosphonate + H2O + H+ = hydrogen acetylphosphonate + phosphate + ammonium
   enzyme: no enzyme assigned
   note: natural substrates
   ids: MetaCyc RXN-21176
7. [(S)-1-aminoethyl]phosphonate + L-leucyl-[tRNALeu] = hydrogen (1S)-1-[(2S)-2-amino-4-methylpentanamido]ethylphosphonate + tRNALeu
   enzyme:  (EC 2.3.2)
   note: natural substrates, nucleotide
   ids: MetaCyc RXN-12011
8. 1-[(2S)-2-amino-4-methylpentanamido]ethenyl(methoxy)phosphinate + glycyl-[tRNAGly] = dehydrophos + tRNAGly + H+
   enzyme:  (EC 2.3.2)
   note: natural substrates, nucleotide
   ids: MetaCyc RXN-12012
9. hydrogen acetylphosphonate + L-alanine = [(S)-1-aminoethyl]phosphonate + pyruvate + H+
   enzyme: no enzyme assigned
   note: natural substrates
   ids: MetaCyc RXN-21175
10. S-adenosyl-L-methionine + hydrogen (1S)-1-[(2S)-2-amino-4-methylpentanamido]ethylphosphonate = S-adenosyl-L-homocysteine + (1S)-1-[(2S)-2-amino-4-methylpentanamido]ethyl(methoxy)phosphinate
   enzyme:  (EC 2.1.1.M5)
   note: natural substrates
   ids: MetaCyc RXN-21177
11. 3-phosphonopyruvate = 2-phosphonoacetaldehyde + CO2
   enzyme: phosphonopyruvate decarboxylase (EC 4.1.1.82)
   note: natural substrates
   ids: KEGG R04053; MetaCyc 4.1.1.82-RXN; SABIO-RK 3786; BRENDA BR48645
12. 1,2-dihydroxyethylphosphonate + ATP = H+ + 1-hydroxy-2-phosphorylethylphosphonate + ADP
   enzyme:  (EC 2.7.1)
   note: natural substrates
   ids: MetaCyc RXN-12007
13. 1-hydroxy-2-phosphorylethylphosphonate + NAD+ = 1-oxo-2-phosphorylethylphosphonate + NADH + H+
   enzyme:  (EC 1.1.1)
   note: natural substrates
   ids: MetaCyc RXN-12009
Gene names in square brackets are Swiss-Prot proteins with that EC number.